Organism: Burkholderia thailandensis (strain ATCC 700388 / DSM 13276 / CCUG 48851 / CIP 106301 / E264)

Sub-pathway: lipid IV(A) from (3R)-3-hydroxytetradecanoyl-[acyl-carrier-protein] and UDP-N-acetyl-alpha-D-glucosamine
Step 1 of 6: Acyl-[acyl-carrier-protein]--UDP-N-acetylglucosamine O-acyltransferase, gene lpxA (BTH_I2039), UniProt Q2SWY6, EC 2.3.1.129
  a (3R)-hydroxyacyl-[ACP] + UDP-N-acetyl-alpha-D-glucosamine = a UDP-3-O-[(3R)-3-hydroxyacyl]-N-acetyl-alpha-D-glucosamine + holo-[ACP] [RHEA:67812]
  Location: Cytoplasm
  Evidence for the pathway: by sequence model
Step 2 of 6: UDP-3-O-acyl-N-acetylglucosamine deacetylase, gene lpxC (BTH_I1125), UniProt Q2SZH6, EC 3.5.1.108
  a UDP-3-O-[(3R)-3-hydroxyacyl]-N-acetyl-alpha-D-glucosamine + H2O = a UDP-3-O-[(3R)-3-hydroxyacyl]-alpha-D-glucosamine + acetate [RHEA:67816]
  Cofactors: Zn(2+)
  Function: Catalyzes the hydrolysis of UDP-3-O-myristoyl-N-acetylglucosamine to form UDP-3-O-myristoylglucosamine and acetate, the committed step in lipid A biosynthesis.
  Evidence for the pathway: by sequence model
Step 6 of 6: Tetraacyldisaccharide 4'-kinase, gene lpxK (BTH_I0742), UniProt Q2T0K1, EC 2.7.1.130
  a lipid A disaccharide + ATP = a lipid IVA + ADP + H(+) [RHEA:67840]
  Function: Transfers the gamma-phosphate of ATP to the 4'-position of a tetraacyldisaccharide 1-phosphate intermediate (termed DS-1-P) to form tetraacyldisaccharide 1,4'-bis-phosphate (lipid IVA).
  Evidence for the pathway: by sequence model

Pathway: lipid IV(A) biosynthesis (glycolipid biosynthesis) in Burkholderia thailandensis (strain ATCC 700388 / DSM 13276 / CCUG 48851 / CIP 106301 / E264).
